Pathway: protoheme biosynthesis
Organism: Chlamydia trachomatis serovar D (strain ATCC VR-885 / DSM 19411 / UW-3/Cx)

Class: Porphyrin-containing compound metabolism

Sub-pathway: protoheme from protoporphyrin-IX
Step 1 of 1: Ferrochelatase, gene hemH (CT_485), UniProt O84492, EC 4.98.1.1
  heme b + 2 H(+) = protoporphyrin IX + Fe(2+) [RHEA:22584]
  Location: Cytoplasm
  Evidence for the pathway: by sequence model
